The role of K+ channels during cell cycle progression and proliferation
K+ channels and cell cycle progression in tumor cells. Halima Ouadid-Ahidouch, et al. Front Physiol. 2013;4:220. PMC3747328, F1

Schematic illustration of the role of K+ channels during cell cycle progression and proliferation. (1) Membrane potential model: during progression into G1 phase, the membrane potential becomes hyperpolarized relative to the normal resting potential. The hyperpolarization relates to Kv channels activation (for example Kv1.3, Eag1) in early G1 and to Ca2+−activated K+ channels (for example KCa3.1) activation in late G1 and/or G1/S transition. Multiple growth factors in serum have been well-described to play an important role in initiating G1 progression to the S phase of the cell cycle, in which Ca2+ influx is a major determinant in serum-induced DNA synthesis. Growth factors (for example IGF-1) binding to the receptor tyrosine kinases [RTKs; for example, Insulin growth factor receptor (IGF-1R)] can activate effectors [Extracellular signal-Regulated Kinase 1/2 (ERK1/2), phosphatidylinositol 3-kinase (PI3K)] that increase the expression and the activity of K+ channels inducing a hyperpolarization of the membrane potential (MP). Moreover, RTKs also activate phospholipase C (PLCγ) to promote the generation of inositol-1,4,5-trisphosphate (InsP3) and the release of Ca2+ from the endoplasmic reticulum (ER) into the cytosol. Ca2+ enters across plasma membrane by store-operated capacitive Ca2+ entry (SOCE) through the ORAI1 (Hammadi et al., ) or ORAI3 (Faouzi et al., ) channels, through TRP Ca2+ channels (for example TRPC1, El Hiani et al., ), or via the constitutively active TRPV6. The Ca2+ entry, in turn, regulates the activity and/or the expression of Ca2+-activated K+ channels (for example KCa3.1), which maintains the hyperpolarization promoting a significant Ca2+-entry. The increase in [Ca2+]i triggers the activation of Ca2+-dependent signaling enzymes that may act by regulating the expression or activity of the transcription factors (TF), such as FOS, JUN, NFAT, C-MYC leading to the expression of cyclins and CDKs and the inhibition of the CDK inhibitor proteins (p27KIP1 and p21waf1/cip1). (2) Volume control: K+ channels in association with chloride channels regulate cell cycle progression by controlling the cell volume. For example, Eag2 channels control M phase by regulating the expression of cyclin B1 through the p38 MAP Kinase pathway. (3) Non-conducting roles: K+ channels may also promote cell proliferation independently of their ion permeation function. For example: Eag1 and KCa3.1 induce cell proliferation by (direct or indirect) interaction with MAP kinase signaling pathways (p38 for Eag1, ERK1/2, and JNK for KCa3.1). MP: membrane potential, (vol. CTRL): volume control, (PM): plasma membrane.

Automatic matches of the figure's words to Homo sapiens gene names (unchecked): MPZ, IGF1, TRPV6, TRPC1, ORAI1, ORAI3, JUN, FOS, UNK, TF, CDK4, CDK2, CDK1
Automatic matches of the figure's words to Mus musculus gene names (unchecked): Mpz, Igf1, Trpv6, Trpc1, Orai1, Orai3, soc, Myc, Jun, Fos, Unk, Cdk4, Cdk2, Cdk1
